SMC1 (SGD:S000001886)
GO-CAM causal activity model. Organism: Saccharomyces cerevisiae S288C.

Annotated activities:
- SMC1 has DNA secondary structure binding [PMID 9727028]
- SMC1 has double-stranded DNA binding [PMID 9727028]
- SMC1 has minor groove of adenine-thymine-rich DNA binding [PMID 9727028]
- SMC1 acts in double-strand break repair [PMID 11448778]
- SMC1 acts in mitotic sister chromatid segregation [PMID 8276886]
- SMC1 acts in mitotic sister chromatid cohesion [PMID 9335333]
Other statements:
- SMC1 (located in nucleus) [PMID 22842922]
- SMC1 (part of mitotic cohesin complex) [PMID 9990856]